# Transferred to 3.4.13.5
EC 3.4.3.4
Class: Hydrolases > Acting on peptide bonds (peptidases) > Dipeptide hydrolases (deleted sub-subclass)

## Comment
- Transferred entry: aminoacyl-methylhistidine dipeptidase. Now EC 3.4.13.5, Xaa-methyl-His dipeptidase

## History
- EC 3.4.3.4 created 1961, deleted 1972
